# TXNIP, thioredoxin interacting protein (Homo sapiens)

Lipid-related gene in the LIPID MAPS Proteome Database (LMP006074). Gene ID 10628. UniProt Q9H3M7.

Synonyms: EST01027; HHCPA78; THIF; VDUP1
Alternate names: thioredoxin-interacting protein; thioredoxin binding protein 2; thioredoxin-binding protein 2; vitamin D3 up-regulated protein 1; upregulated by 1,25-dihydroxyvitamin D-3
Map Location: 1q21.1
Function: May act as an oxidative stress mediator by inhibiting thioredoxin activity or by limiting its bioavailability. Interacts with COPS5 and restores COPS5-induced suppression of CDKN1B stability, blocking the COPS5-mediated translocation of CDKN1B from the nucleus to the cytoplasm. Functions as a transcriptional repressor, possibly by acting as a bridge molecule between transcription factors and corepressor complexes, and over- expression will induce G0/G1 cell cycle arrest. Required for the maturation of natural killer cells. Acts as a suppressor of tumor cell growth. Inhibits the proteasomal degradation of DDIT4, and thereby contributes to the inhibition of the mammalian target of rapamycin complex 1 (mTORC1). {ECO
Induction: By 1,25-dihydroxyvitamin D-3 and TGFB1. Down-regulated in response to oxidative stress. {ECO
Ptm: Ubiquitinated; undergoes polyubiquitination catalyzed by ITCH resulting in proteasomal degradation.
Similarity: Belongs to the arrestin family.
Subcellular Location: Cytoplasm .
Subunit: Homodimer; disulfide-linked. Interacts with TXN/thioredoxin through its redox-active site. Interacts with transcriptional repressors ZBTB16, ZBTB32 and HDAC1. Interacts (via C-terminus) with ITCH (via WW domains). Interacts with DDIT4. {ECO
Reactome pathways: Inflammasomes; Innate Immune System; Nucleotide-binding domain, leucine rich repeat containing receptor (NLR) signaling pathways; The NLRP3 inflammasome
GO function: enzyme inhibitor activity (IEA); ubiquitin protein ligase binding (IPI)
GO process: cell cycle (IEA); cellular response to tumor cell (IDA); innate immune response (TAS); keratinocyte differentiation (IDA); negative regulation of cell division (IDA); negative regulation of transcription from RNA polymerase II promoter (IEA); nucleotide-binding domain, leucine rich repeat containing receptor signaling pathway (TAS); platelet-derived growth factor receptor signaling pathway (IEA); positive regulation of apoptotic process (IEA); protein import into nucleus (IEA); regulation of cell proliferation (IEA); response to calcium ion (IEA); response to drug (IEA); response to estradiol (IEA); response to glucose (IEA); response to hydrogen peroxide (IEA); response to mechanical stimulus (IEA); response to progesterone (IEA); transcription, DNA-templated (IEA)
GO component: cytoplasm (IDA); cytosol (TAS); mitochondrial intermembrane space (IEA); nucleus (IEA)
Domains: Arrestin C-terminal-like domain; Arrestin-like, N-terminal; Immunoglobulin E-set